TTPA: innate immunity interactions
Curated in InnateDB. Organism: Homo sapiens.

APP interacts with TTPA (physical association). protein array, PMID 21832049